Ortholog: 6-phospho-5-dehydro-2-deoxy-D-gluconate aldolase
KEGG ortholog K03339
Symbol: iolJ
EC: 4.1.2.29

[Reactions catalysed]
- 2-Deoxy-5-keto-D-gluconic acid 6-phosphate <=> 3-Oxopropanoate + Glycerone phosphate (R05378)

[Pathways]
- Inositol phosphate metabolism (map00562)
- Metabolic pathways (map01100)
- Microbial metabolism in diverse environments (map01120)

[Functional classification]
- Enzymes > 4. Lyases > 4.1  Carbon-carbon lyases > 4.1.2  Aldehyde-lyases > 4.1.2.29  5-dehydro-2-deoxyphosphogluconate aldolase

[Genes in model organisms]
- Bacillus subtilis subsp. subtilis 168: iolJ

[Cross-references]
- COG: COG0191
- GO: 0047441
